D-glucarate(2-) (Homo sapiens): relations recorded in Recon X
These relations were computed from reaction records, so a cited paper may support only one of the underlying steps.

D-glucarate(2-) is produced from D-glucurono-6,3-lactone [PMID 3779687].